4-Hydroxyifosfamide <=> Aldoifosfamide
KEGG reaction R08288

Equation
4-Hydroxyifosfamide <=> Aldoifosfamide

Compounds
- 4-Hydroxyifosfamide (C16553, C7H15Cl2N2O3P)
- Aldoifosfamide (C16556, C7H15Cl2N2O3P)

Substrate-product pairs
- 4-Hydroxyifosfamide / Aldoifosfamide (RC02269)

Pathways
- Drug metabolism - cytochrome P450 (map00982)

Comment
- tautomeric equilibrium
